ADGB (Homo sapiens): relations recorded in Comparative Toxicogenomics Database

ADGB is affected by Arsenic [PMID 25304211]; aflatoxin B1 [PMID 27153756, 30157460]; benzo[a]pyrene [PMID 27901495]; bisphenol A [PMID 31601247]; methotrexate [PMID 24449571]; potassium dichromate [PMID 23718831]; sodium arsenite [PMID 28589171].